# Neuron-specific calcium-binding protein hippocalcin (gene HPCA, UniProt Q4PL64, BMDBP02774)

Organism: Bos taurus
Type: enzyme
General function: Involved in calcium ion binding
Specific function: Calcium-binding protein that may play a role in the regulation of voltage-dependent calcium channels. May also play a role in cyclic-nucleotide-mediated signaling through the regulation of adenylate and guanylate cyclases.

## Associated metabolites
Calcium